DNA polymerase II
KEGG ortholog K02336
Symbol: polB
EC: 2.7.7.7

## Functional classification
KEGG Orthology (KO) > Brite Hierarchies > Protein families: genetic information processing > DNA repair and recombination proteins
Enzymes > 2. Transferases > 2.7  Transferring phosphorus-containing groups > 2.7.7  Nucleotidyltransferases > 2.7.7.7  DNA-directed DNA polymerase
DNA repair and recombination proteins > Prokaryotic type > TLS (translesion DNA synthesis) factors > Other SOS response factors
DNA polymerases [br01612.html] > DNA polymerases in prokaryotes, eukaryotes and viruses

## Genes in model organisms
Escherichia coli K-12 MG1655: polB
Pseudomonas aeruginosa PAO1: polB

## Cross-references
COG: COG0417
GO: 0003887

## References
Al Mamun AA. Elevated expression of DNA polymerase II increases spontaneous mutagenesis in Escherichia coli. Mutat Res 625:29-39 (2007) doi:10.1016/j.mrfmmm.2007.05.002
